Organism: Homo sapiens

Regulation collected from pathway and interaction resources:
MTA1 (Metastasis-associated protein MTA1) inhibits [this gene product] [ACSN, SPIKE; PMID 15576399, 17666529, 19923891, 20682799, 21734722, 22290435, 22761862]
PAX6 (Paired box protein Pax-6) activates [this gene product] [HPRD, SPIKE; PMID 11069920, 11069887, 12072567]
TLE5 (TLE family member 5) inhibits [this gene product] [HPRD, Lit-BM-17, SIGNOR, SPIKE; PMID 12050133, 12441302, 16713569]
TLE1 (Transducin-like enhancer protein 1) activates [this gene product] [HPRD, Lit-BM-17, SIGNOR, SPIKE; PMID 12441302]
PAX6 (Paired box protein Pax-6) induces transcription of [this gene product] [ExTRI, Pavlidis2021, TRRUST, DoRothEA confidence D; PMID 11554737, 12072567]
MSX2 (Homeobox protein MSX-2) represses transcription of [this gene product] [ExTRI, NTNU.Curated; PMID 11554737]
MTA1 (Metastasis-associated protein MTA1) represses transcription of [this gene product] [ExTRI, GEREDB, NTNU.Curated; PMID 17666527]
PROX1 (Prospero homeobox protein 1) induces transcription of [this gene product] [TRRUST, DoRothEA confidence D; PMID 11554737]
SOX2 (Transcription factor SOX-2) induces transcription of [this gene product] [Pavlidis2021; PMID 23792023]
Binding partners, no direction known: EYA4 [SPIKE; PMID 19606496]; GMNN [HINT, HPRD; PMID 14973488, 22615398]; NR4A3 [HINT, HPRD, Lit-BM-17, SPIKE; PMID 11173923, 12543801, 15523651]

Intercellular roles and location: intracellular

Target: SIX3
Identifier: O95343
Protein name: Homeobox protein SIX3